ROS Detoxification in Corynebacterium glutamicum ATCC 13032
Subsystem of iCW773R, a genome-scale metabolic model of Corynebacterium glutamicum ATCC 13032. It holds 2 reactions and 2 genes.
The model file names no subsystems; reactions are grouped by the subsystem or pathway that their identifiers have in BiGG, VMH, KEGG or MetaCyc, so a group may be only a fragment of its pathway.

- 2 Hydrogen peroxide -> 2 H2O + O2 in the cytosol. catalase (EC 1.11.1.6), encoded by CGL_RS01350. Closed in the default model.
- 2 H+ + 2 Superoxide anion -> Hydrogen peroxide + O2 in the cytosol. superoxide dismutase (EC 1.15.1.1), encoded by CGL_RS14560. Closed in the default model.